Organisms with evidence: Arabidopsis thaliana, Chlorobaculum tepidum, Synechocystis sp. PCC 6803, Chlorobaculum tepidum TLS, Rhodobacter capsulatus, Chlorobium phaeovibrioides DSM 265, Chlorobium phaeobacteroides BS1, Chlorobaculum limnaeum
Source: MetaCyc
The source copy stores no step order; order and directions below are inferred from shared metabolites.

Reaction steps:
1. 3,8-divinyl chlorophyllide a + NADPH + H+ => chlorophyllide a + NADP+ (EC 1.3.1.75)
   enzyme: 3,8-divinyl-chlorophyllide 8-vinyl reductase [Arabidopsis thaliana], encoded by DVR (At5g18660)
   enzyme: 3,8-divinyl chlorophyllide a 8-vinyl-reductase (NADPH) [Chlorobaculum tepidum], encoded by bciA (Q8KDI7); cofactors: Mg2+
2. 3,8-divinyl chlorophyllide a + 2 reduced ferredoxin [iron-sulfur] cluster + 2 H+ => chlorophyllide a + 2 oxidized ferredoxin [iron-sulfur] cluster (EC 1.3.7.13)
   enzyme: divinyl chlorophyllide a 8-vinyl-reductase (ferredoxin) [Synechocystis sp. PCC 6803], encoded by bciB (P74473); cofactors: FAD, a [4Fe-4S] iron-sulfur cluster
   enzyme: 3,8-divinyl chlorophyllide a 8-vinyl-reductase (ferredoxin) [Chlorobium tepidum], encoded by bchZ (Q8KAN1) + bchY (Q8KBG1) + bchX (Q8KCJ6); cofactors: a [4Fe-4S] iron-sulfur cluster
   enzyme: 3,8-divinyl chlorophyllide a 8-vinyl-reductase (ferredoxin) [Rhodobacter capsulatus], encoded by bchX (RCAP_rcc00687) + bchY (RCAP_rcc00688) + bchZ (RCAP_rcc00689); cofactors: a [4Fe-4S] iron-sulfur cluster
3. chlorophyllide a + H2O => 8-ethyl-12-methyl-3-vinylbacteriochlorophyllide d + methanol + CO2 (EC 3.1.1.100)
   enzyme: chlorophyllide a hydrolase [Chlorobium phaeovibrioides DSM 265], encoded by bciC (A4SEG2)
   enzyme: chlorophyllide a hydrolase [Chlorobium phaeobacteroides BS1], encoded by bciC (B3EJA0)
   enzyme: chlorophyllide a hydrolase [Chlorobium tepidum], encoded by bciC (Q8KDH3)
   follows step 1
4. S-adenosyl-L-methionine + 8-ethyl-12-methyl-3-vinylbacteriochlorophyllide d => S-adenosyl-L-homocysteine + 8,12-diethyl-3-vinylbacteriochlorophyllide d + H+ (EC 2.1.1.331)
   enzyme: 8-ethyl-12-methyl-3-vinylbacteriochlorophyllide d C-12^1-methyltransferase [Chlorobium tepidum], encoded by bchR (CT1320); cofactors: a [4Fe-4S] iron-sulfur cluster
   enzyme: 8-ethyl-12-methyl-3-vinylbacteriochlorophyllide d C-12^1-methyltransferase [Chlorobium phaeovibrioides DSM 265], encoded by bchR (A4SF06)
   enzyme: 8-ethyl-12-methyl-3-vinylbacteriochlorophyllide d C-12^1-methyltransferase [Chlorobium phaeobacteroides BS1], encoded by bchR (B3EQ32)
5. S-adenosyl-L-methionine + 8,12-diethyl-3-vinylbacteriochlorophyllide d => S-adenosyl-L-homocysteine + 12-ethyl-8-propyl-3-vinylbacteriochlorophyllide d + H+ (EC 2.1.1.332)
   enzyme: 8,12-diethyl-3-vinylbacteriochlorophyllide d C-8^2-methyltransferase [Chlorobium phaeobacteroides BS1], encoded by bchQ (B3EL09)
   enzyme: 8,12-diethyl-3-vinylbacteriochlorophyllide d C-8^2-methyltransferase [Chlorobium tepidum], encoded by bchQ (CT1777); cofactors: a [4Fe-4S] iron-sulfur cluster
   enzyme: 8,12-diethyl-3-vinylbacteriochlorophyllide d C-8^2-methyltransferase [Chlorobium phaeovibrioides DSM 265], encoded by bchQ (A4SD32)
6. S-adenosyl-L-methionine + 12-ethyl-8-propyl-3-vinylbacteriochlorophyllide d => S-adenosyl-L-homocysteine + 12-ethyl-8-isobutyl-3-vinylbacteriochlorophyllide d + H+ (EC 2.1.1.332)
   enzyme: 12-ethyl-8-propyl-3-vinylbacteriochlorophyllide d C-8^2-methyltransferase [Chlorobium tepidum], encoded by bchQ (CT1777); cofactors: a [4Fe-4S] iron-sulfur cluster
   enzyme: 12-ethyl-8-propyl-3-vinylbacteriochlorophyllide d C-8^2-methyltransferase [Chlorobium phaeovibrioides DSM 265], encoded by bchQ (A4SD32)
   enzyme: 12-ethyl-8-propyl-3-vinylbacteriochlorophyllide d C-8^2-methyltransferase [Chlorobium phaeobacteroides BS1], encoded by bchQ (B3EL09)
7. 12-ethyl-8-isobutyl-3-vinylbacteriochlorophyllide d + H2O => 12-ethyl-8-isobutylbacteriochlorophyllide d (EC 4.2.1.169)
   enzyme: 12-ethyl-8-isobutyl-3-vinyl-bacteriochlorophyllide d  31-hydratase [Chlorobaculum limnaeum], encoded by bchV (N0DLZ6)
   enzyme: 12-ethyl-8-isobutyl-3-vinylbacteriochlorophyllide d  31-hydratase [Chlorobium phaeovibrioides DSM 265], encoded by bchV (A4SD33)
   enzyme: 12-ethyl-8-isobutyl-3-vinyl-bacteriochlorophyllide d  31-hydratase [Chlorobium tepidum], encoded by bchV (CT1776)
8. S-adenosyl-L-methionine + 12-ethyl-8-isobutylbacteriochlorophyllide d => S-adenosyl-L-homocysteine + 12-ethyl-8-isobutylbacteriochlorophyllide c + H+ (EC 2.1.1.333)
   enzyme: 12-ethyl-8-isobutyl-bacteriochlorophyllide d C20 methyltransferase [Chlorobium tepidum], encoded by bchU (CT0028)
   enzyme: 12-ethyl-3-(1-hydroxyethyl)-8-isobutylbacteriochlorophyllide d C-20 methyltransferase [Chlorobaculum limnaeum], encoded by bchU (J7HKM8)
9. S-adenosyl-L-methionine + 12-ethyl-8-isobutylbacteriochlorophyllide c + H2O => 12-ethyl-71-hydroxy-8-isobutylbacteriochlorophyllide c + 5'-deoxyadenosine + L-methionine + H+
   enzyme: bacteriochlorophyllide c C-7^1-hydroxylase [Chlorobaculum limnaeum], encoded by bciD (BIU88_11010)
10. S-adenosyl-L-methionine + 12-ethyl-71-hydroxy-8-isobutylbacteriochlorophyllide c + H2O => 12-ethyl-71,71-dihydroxy-8-isobutylbacteriochlorophyllide c + 5'-deoxyadenosine + L-methionine + H+
   enzyme: bacteriochlorophyllide c C-7^1-hydroxylase [Chlorobaculum limnaeum], encoded by bciD (BIU88_11010)
11. 12-ethyl-71,71-dihydroxy-8-isobutylbacteriochlorophyllide c => 12-ethyl-8-isobutylbacteriochlorophyllide e + H2O (spontaneous)
   enzyme: Bacteriochlorophyllide c C-7(1)-hydroxylase [Chlorobaculum limnaeum], encoded by bciD (BIU88_11010)
12. 12-ethyl-8-isobutylbacteriochlorophyllide e + (2E,6E)-farnesyl diphosphate + H+ => 12-ethyl-8-isobutylbacteriochlorophyll e + diphosphate (EC 2.5.1.bl)
   enzyme: 12-ethyl-8-isobutyl-bacteriochlorophyll e synthase [Chlorobium phaeobacteroides BS1], encoded by bchK (B3ENP2)
13. 12-ethyl-8-propyl-3-vinylbacteriochlorophyllide d + H2O => 12-ethyl-8-propylbacteriochlorophyllide d (EC 4.2.1.169)
   enzyme: 12-ethyl-8-propyl-3-vinylbacteriochlorophyllide d  31-hydratase [Chlorobium phaeovibrioides DSM 265], encoded by bchV (A4SD33)
   enzyme: 12-ethyl-3-vinyl-8-propyl-bacteriochlorophyllide d 3^1-hydratase [Chlorobium tepidum], encoded by bchV (CT1776)
   enzyme: 12-ethyl-8-propyl-3-vinyl-bacteriochlorophyllide d  31-hydratase [Chlorobaculum limnaeum], encoded by bchV (N0DLZ6)
   follows step 5
14. S-adenosyl-L-methionine + 12-ethyl-8-propylbacteriochlorophyllide d => S-adenosyl-L-homocysteine + 12-ethyl-8-propylbacteriochlorophyllide c + H+ (EC 2.1.1.333)
   enzyme: 12-ethyl-8-propyl-bacteriochlorophyllide d C20 methyltransferase [Chlorobium tepidum], encoded by bchU (CT0028)
   enzyme: 12-ethyl-3-(1-hydroxyethyl)-8-propylbacteriochlorophyllide d C-20 methyltransferase [Chlorobaculum limnaeum], encoded by bchU (J7HKM8)
15. S-adenosyl-L-methionine + 12-ethyl-8-propylbacteriochlorophyllide c + H2O => 12-ethyl-71-hydroxy-8-propylbacteriochlorophyllide c + 5'-deoxyadenosine + L-methionine + H+
   enzyme: bacteriochlorophyllide c C-7^1-hydroxylase [Chlorobaculum limnaeum], encoded by bciD (BIU88_11010)
16. S-adenosyl-L-methionine + 12-ethyl-71-hydroxy-8-propylbacteriochlorophyllide c + H2O => 12-ethyl-71,71-dihydroxy-8-propylbacteriochlorophyllide c + 5'-deoxyadenosine + L-methionine + H+
   enzyme: bacteriochlorophyllide c C-7^1-hydroxylase [Chlorobaculum limnaeum], encoded by bciD (BIU88_11010)
17. 12-ethyl-71,71-dihydroxy-8-propylbacteriochlorophyllide c => 12-ethyl-8-propylbacteriochlorophyllide e + H2O (spontaneous)
   enzyme: Bacteriochlorophyllide c C-7(1)-hydroxylase [Chlorobaculum limnaeum], encoded by bciD (BIU88_11010)
18. 12-ethyl-8-propylbacteriochlorophyllide e + (2E,6E)-farnesyl diphosphate + H+ => 12-ethyl-8-propylbacteriochlorophyll e + diphosphate (EC 2.5.1.bl)
   enzyme: 12-ethyl-8-propyl-bacteriochlorophyll e synthase [Chlorobium phaeobacteroides BS1], encoded by bchK (B3ENP2)
19. 8,12-diethyl-3-vinylbacteriochlorophyllide d + H2O => (31R)-8,12-diethylbacteriochlorophyllide d (EC 4.2.1.169)
   enzyme: 8,12-diethyl-3-vinyl-bacteriochlorophyllide d  31-hydratase [Chlorobaculum limnaeum], encoded by bchV (N0DLZ6)
   enzyme: 8,12-diethyl-3-vinylbacteriochlorophyllide d  31-hydratase [Chlorobium phaeovibrioides DSM 265], encoded by bchV (A4SD33)
   enzyme: 8,12-diethyl-3-vinyl-bacteriochlorophyllide d 3^1-hydratase [Chlorobium tepidum], encoded by bchV (CT1776)
   follows step 4
20. S-adenosyl-L-methionine + (31R)-8,12-diethylbacteriochlorophyllide d => S-adenosyl-L-homocysteine + (31R)-8,12-diethylbacteriochlorophyllide c + H+ (EC 2.1.1.333)
   enzyme: 8,12-diethyl-3-(1R-hydroxyethyl)bacteriochlorophyllide d C-20 methyltransferase [Chlorobaculum limnaeum], encoded by bchU (J7HKM8)
   enzyme: (31R)-8,12-diethyl-bacteriochlorophyllide d C20 methyltransferase [Chlorobium tepidum], encoded by bchU (CT0028)
21. S-adenosyl-L-methionine + (31R)-8,12-diethylbacteriochlorophyllide c + H2O => (31R)-8,12-diethyl-71-hydroxybacteriochlorophyllide c + 5'-deoxyadenosine + L-methionine + H+
   enzyme: bacteriochlorophyllide c C-7^1-hydroxylase [Chlorobaculum limnaeum], encoded by bciD (BIU88_11010)
22. S-adenosyl-L-methionine + (31R)-8,12-diethyl-71-hydroxybacteriochlorophyllide c + H2O => (31R)-8,12-diethyl-71,71-dihydroxybacteriochlorophyllide c + 5'-deoxyadenosine + L-methionine + H+
   enzyme: bacteriochlorophyllide c C-7^1-hydroxylase [Chlorobaculum limnaeum], encoded by bciD (BIU88_11010)
23. (31R)-8,12-diethyl-71,71-dihydroxybacteriochlorophyllide c => (31R)-8,12-diethylbacteriochlorophyllide e + H2O (spontaneous)
   enzyme: Bacteriochlorophyllide c C-7(1)-hydroxylase [Chlorobaculum limnaeum], encoded by bciD (BIU88_11010)
24. (31R)-8,12-diethylbacteriochlorophyllide e + (2E,6E)-farnesyl diphosphate + H+ => (31R)-8,12-diethylbacteriochlorophyll e + diphosphate (EC 2.5.1.bl)
   enzyme: (31R)-8,12-diethyl-bacteriochlorophyll e synthase [Chlorobium phaeobacteroides BS1], encoded by bchK (B3ENP2)
25. 8-ethyl-12-methyl-3-vinylbacteriochlorophyllide d + H2O => (31R)-8-ethyl-12-methylbacteriochlorophyllide d (EC 4.2.1.169)
   enzyme: 8-ethyl-12-methyl-3-vinyl-bacteriochlorophyllide d  31-hydratase [Chlorobaculum limnaeum], encoded by bchV (N0DLZ6)
   enzyme: 8-ethyl-12-methyl-3-vinyl-bacteriochlorophyllide d 3^1-hydratase [Chlorobium tepidum], encoded by bchV (CT1776)
   enzyme: 8-ethyl-12-methyl-3-vinylbacteriochlorophyllide d  31-hydratase [Chlorobium phaeovibrioides DSM 265], encoded by bchV (A4SD33)
   follows step 3
26. S-adenosyl-L-methionine + (31R)-8-ethyl-12-methylbacteriochlorophyllide d => S-adenosyl-L-homocysteine + (31R)-8-ethyl-12-methylbacteriochlorophyllide c + H+ (EC 2.1.1.333)
   enzyme: 8-ethyl-3-(1R-hydroxyethyl)-12-methylbacteriochlorophyllide d C-20 methyltransferase [Chlorobaculum limnaeum], encoded by bchU (J7HKM8)
   enzyme: (31R)-8-ethyl-12-methyl-bacteriochlorophyllide d C20 methyltransferase [Chlorobium tepidum], encoded by bchU (CT0028)
27. S-adenosyl-L-methionine + (31R)-8-ethyl-12-methylbacteriochlorophyllide c + H2O => (31R)-8-ethyl-71-12-methylbacteriochlorophyllide c + 5'-deoxyadenosine + L-methionine + H+
   enzyme: bacteriochlorophyllide c C-7^1-hydroxylase [Chlorobaculum limnaeum], encoded by bciD (BIU88_11010)
28. S-adenosyl-L-methionine + (31R)-8-ethyl-71-12-methylbacteriochlorophyllide c + H2O => (31R)-8-ethyl-71,71-dihydroxy-12-methylbacteriochlorophyllide c + 5'-deoxyadenosine + L-methionine + H+
   enzyme: bacteriochlorophyllide c C-7^1-hydroxylase [Chlorobaculum limnaeum], encoded by bciD (BIU88_11010)
29. (31R)-8-ethyl-71,71-dihydroxy-12-methylbacteriochlorophyllide c => (31R)-8-ethyl-12-methylbacteriochlorophyllide e + H2O (spontaneous)
   enzyme: Bacteriochlorophyllide c C-7(1)-hydroxylase [Chlorobaculum limnaeum], encoded by bciD (BIU88_11010)
30. (31R)-8-ethyl-12-methylbacteriochlorophyllide e + (2E,6E)-farnesyl diphosphate + H+ => (31R)-8-ethyl-12-methylbacteriochlorophyll e + diphosphate (EC 2.5.1.bl)
   enzyme: (31R)-8-ethyl-12-methyl-bacteriochlorophyll e synthase [Chlorobium phaeobacteroides BS1], encoded by bchK (B3ENP2)

Genes (13): DVR, bciA, bciB, bchZ, bchY, bchX, bciC, bchR, bchQ, bchV, bchU, bciD, bchK

This is the pathway bacteriochlorophyll e biosynthesis

Identifier: PWY-7760
Pathway class: Chlorophyll Biosynthesis
Expected taxonomic range: Chlorobiaceae
Key reactions: bacteriochlorophyllide c C-7^1-hydroxylase; bacteriochlorophyllide c C-7^1-hydroxylase; bacteriochlorophyllide c C-7^1-hydroxylase; bacteriochlorophyllide c C-7^1-hydroxylase
